Causal activity model. Organism: Mus musculus.

1. activity of Abcc1 [genetic interaction: PMID 25991605]
   is causally upstream of or within behavior [genetic interaction: PMID 25991605]

2. activity of Mme [genetic interaction: PMID 25991605]
   is causally upstream of or within behavior [genetic interaction: PMID 25991605]

3. activity of Abcc1 [genetic interaction: PMID 25991605]
   is causally upstream of or within multicellular organism growth [genetic interaction: PMID 25991605]

4. activity of Mme [genetic interaction: PMID 25991605]
   is causally upstream of or within multicellular organism growth [genetic interaction: PMID 25991605]

5. activity of Abcc1 [genetic interaction: PMID 25991605]
   is causally upstream of or within memory [genetic interaction: PMID 25991605]

6. activity of Mme [genetic interaction: PMID 25991605]
   is causally upstream of or within memory [genetic interaction: PMID 25991605]

7. activity of Abcc1 [genetic interaction: PMID 25991605]
   is causally upstream of or within hippocampus development [genetic interaction: PMID 25991605]

8. activity of Mme [genetic interaction: PMID 25991605]
   is causally upstream of or within hippocampus development [genetic interaction: PMID 25991605]

9. activity of Abcc1 [genetic interaction: PMID 25991605]
   is causally upstream of or within amygdala development [genetic interaction: PMID 25991605]

10. activity of Mme [genetic interaction: PMID 25991605]
   is causally upstream of or within amygdala development [genetic interaction: PMID 25991605]

11. activity of Abcc1 [genetic interaction: PMID 25991605]
   is causally upstream of or within amyloid-beta metabolic process [genetic interaction: PMID 25991605]

12. activity of Mme [genetic interaction: PMID 25991605]
   is causally upstream of or within amyloid-beta metabolic process [genetic interaction: PMID 25991605]

Gene products: Abcc1, Mme

Model: Abcc1, Mme mouse PMID:25991605